thiazole synthase

Organism: Escherichia coli K-12

Subunits:
Thiazole synthase (thiG, UniProt P30139), 6 copies, EC 2.8.1.10. Involved in catalytic activity. Catalyzes the rearrangement of 1-deoxy-D-xylulose 5- phosphate (DXP) to produce the thiazole phosphate moiety of thiamine. Sulfur is provided by the thiocarboxylate moiety of the carrier protein ThiS. In vitro, sulfur can be provided by H(2)S.
Dehydroglycine synthase (thiH, UniProt P30140), 6 copies, EC 4.1.99.19. Involved in catalytic activity. Catalyzes the radical-mediated cleavage of tyrosine to dehydroglycine and p-cresol.

Reactions catalysed:
1-Deoxy-D-xylulose 5-phosphate + Dehydroglycine + a thiocarboxy-[ThiS-Protein] => 2-((2R,5Z)-2-Carboxy-4-methylthiazol-5(2H)-ylidene)ethyl phosphate + a ThiS sulfur-carrier protein + 2 Water